Organism: Homo sapiens

Regulation collected from pathway and interaction resources:
Signalling regulators without a cited paper, each activates [this gene product]: PDIA3 [Wang]
Binding partners, no direction known: EWSR1 [HPRD, SPIKE; PMID 16189514, 16713569]; [this gene product] [HINT, HPRD; PMID 12965206, 8747459]

Intercellular roles and location: intracellular

Target: GNPDA1
Identifier: P46926
Protein name: Glucosamine-6-phosphate deaminase 1